Organism: Mus musculus

Ligands in cell-cell communication lists:
- Cgn (Cingulin): listed by Cain 2020, LIANA mouse consensus, Skelly 2018
- [this receptor] (Occludin): listed by CellChatDB v2, NicheNet v1; [this receptor] signalling; cell-cell contact; KEGG: mmu04514
- A0A5F8MPT6: listed by OmniPath ligrecextra; PMID 32196115
- Dlk1 (Protein delta homolog 1): listed by NicheNet v1; predicted

Receptor: Ocln
Protein name: Occludin